EC 1.14.99.4: progesterone monooxygenase

Other names: progesterone hydroxylase
Class: Oxidoreductases (EC 1.-.-.-) > Acting on paired donors, with incorporation or reduction of molecular oxygen. The oxygen incorporated need not be derived from O2 (EC 1.14.-.-) > Miscellaneous (EC 1.14.99.-)
Reaction catalysed:
- progesterone + AH2 + O2 = testosterone acetate + A + H2O
Rhea reactions: progesterone + AH2 + O2 = testosterone acetate + A + H2O (RHEA:11984)
Comments:
- Has a wide specificity.
- A single enzyme from Cylindrocarpon radicicola (EC 1.14.13.54) catalyzes both this reaction and that catalyzed by EC 1.14.99.12.
